Pathway: AMP biosynthesis via de novo pathway
Organism: Tolumonas auensis (strain DSM 9187 / NBRC 110442 / TA 4)

Class: Purine metabolism

Sub-pathway: AMP from IMP
Step 1 of 2: Adenylosuccinate synthetase, gene purA (Tola_2381), UniProt C4L9M5, EC 6.3.4.4
  IMP + L-aspartate + GTP = N(6)-(1,2-dicarboxyethyl)-AMP + GDP + phosphate + 2 H(+) [RHEA:15753]
  Cofactors: Mg(2+)
  Location: Cytoplasm
  Evidence for the pathway: by sequence model
